Two hypotheses for Gwl activation and mitotic entry
Deciphering the New Role of the Greatwall/PP2A Pathway in Cell Cycle Control. Thierry Lorca, et al. Genes Cancer. 2012 Nov;3(11-12):712-720. PMC3636756, F2

Two hypotheses for Gwl activation and mitotic entry. Two mechanisms of activation of Gwl have been proposed. The first one, represented in Hypothesis 1, involves the sole phosphorylation of the turn motif of Gwl by cyclin B-Cdk1 in a sequence that does not correspond to a cyclin B-Cdk1 consensus site. This phosphorylation would allow the complete activation of Gwl and the subsequent phosphorylation of Arpp19 even in the presence of high PP2A-B55 activity. Phosphorylation of Arpp19 would result in PP2A-B55 inhibition and full phosphorylation of mitotic substrates. In Hypothesis 2, Gwl would be first activated by phosphorylation of this protein in 2 S/T-P sites of the T-loop by cyclin B-Cdk1 complex. This would promote the autophosphorylation of the turn motif site of the Gwl kinase and its complete activation. Activated Gwl would phosphorylate Arpp19 that would subsequently inhibit PP2A-B55. In this hypothesis, Gwl/Arpp19 would be localized far from PP2A-B55 to prevent dephosphorylation of the T-loop sites of Gwl and to permit the complete activation of this kinase. Colored circle represents a distinct cellular localization.

Possible Homo sapiens genes, matched automatically to the figure's text: MYT1, WEE1, ARPP19
